Kat5 (K(lysine) acetyltransferase 5)
Mus musculus, PhosphoSitePlus regulatory sites

Protein type: ACETYLTRANSFERASE; Acetyltransferase; EC 2.3.1.48; Nuclear receptor co-regulator; Nucleolus
UniProt: Q8CHK4

Modified sites with a known effect (1):
- S86 phosphorylation: TKNGLPGsRPGSPER | function: enzymatic activity, induced | process: apoptosis, induced | PMID 25858503; 32817552
